Operon: ridA
Organism: Escherichia coli K-12 MG1655
Source: RegulonDB 14.5
Location: 4470527-4470913, reverse strand
Promoter sequences: the transcription start is the capital letter

Genes in order:
1. ridA (b4243): enamine/imine deaminase, redox-regulated chaperone

Transcription units:
- ridA, from promoter ridAp, start -33 from ridA, sequence aatgtggtgctggccaattaattgcggttggtaataaaagtctggctccctataatgagcCagactttttaccgctgtaat; activated by Lrp. Weak evidence, PMID 31063124.
